A compound

Properties:
  Formula: C32H44N7O19P3S
  Exact mass: 955.1626
  Mol weight: 955.72

Reactions:
  Benzylsuccinyl-CoA + 2 Electron-transferring flavoprotein <=> this compound + 2 Reduced electron-transferring flavoprotein (R05584, EC 1.3.8.3)
  this compound + H2O <=> (2S)-[(R)-Hydroxy(phenyl)methyl]succinyl-CoA (R05599, EC 4.2.1.180, 4.2.1.-)

Pathways:
  Toluene degradation (map00623)
  Metabolic pathways (map01100)
  Microbial metabolism in diverse environments (map01120)
  Degradation of aromatic compounds (map01220)

Modules:
  Toluene degradation, anaerobic, toluene => benzoyl-CoA (M00418)

The compound described above: E-Phenylitaconyl-CoA
KEGG compound C09818
Also called: (E)-2-Benzylidenesuccinyl-CoA; (E)-Benzylidenesuccinyl-CoA

Cross-references:
  PubChem: 12006
  NIKKAJI: J2.771.188J
